Pathway: phospholipid metabolism
Organism: Ruthia magnifica subsp. Calyptogena magnifica

Class: Lipid metabolism

Member: Phosphate acyltransferase, gene plsX (Rmag_0484), UniProt A1AWD3, EC 2.3.1.274
  a fatty acyl-[ACP] + phosphate = an acyl phosphate + holo-[ACP] [RHEA:42292]
  Location: Cytoplasm
  Function: Catalyzes the reversible formation of acyl-phosphate (acyl-PO(4)) from acyl-[acyl-carrier-protein] (acyl-ACP). This enzyme utilizes acyl-ACP as fatty acyl donor, but not acyl-CoA.
  Evidence for the pathway: by sequence model
Member: Glycerol-3-phosphate acyltransferase, gene plsY (Rmag_0958), UniProt A1AXL0, EC 2.3.1.275
  an acyl phosphate + sn-glycerol 3-phosphate = a 1-acyl-sn-glycero-3-phosphate + phosphate [RHEA:34075]
  Location: Cell inner membrane; Multi-pass membrane protein
  Evidence for the pathway: by sequence model
